BioModels BIOMD0000000498: Mitchell2013 - Liver Iron Metabolism

Organism: Homo sapiens
Publication: PMID 24244122
Annotated as: GO:0036333, DOID:2352

Mitchell2013 - Liver Iron Metabolism
The model includes the core regulatory components of human liver iron metabolism.
This model is described in the article:
A computational model of liver iron metabolism.
Mitchell S, Mendes P.
PLoS Comput. Biol. 2013 Nov; 9(11): e1003299
Abstract:
Iron is essential for all known life due to its redox properties; however, these same properties can also lead to its toxicity in overload through the production of reactive oxygen species. Robust systemic and cellular control are required to maintain safe levels of iron, and the liver seems to be where this regulation is mainly located. Iron misregulation is implicated in many diseases, and as our understanding of iron metabolism improves, the list of iron-related disorders grows. Recent developments have resulted in greater knowledge of the fate of iron in the body and have led to a detailed map of its metabolism; however, a quantitative understanding at the systems level of how its components interact to produce tight regulation remains elusive. A mechanistic computational model of human liver iron metabolism, which includes the core regulatory components, is presented here. It was constructed based on known mechanisms of regulation and on their kinetic properties, obtained from several publications. The model was then quantitatively validated by comparing its results with previously published physiological data, and it is able to reproduce multiple experimental findings. A time course simulation following an oral dose of iron was compared to a clinical time course study and the simulation was found to recreate the dynamics and time scale of the systems response to iron challenge. A disease state simulation of haemochromatosis was created by altering a single reaction parameter that mimics a human haemochromatosis gene (HFE) mutation. The simulation provides a quantitative understanding of the liver iron overload that arises in this disease. This model supports and supplements understanding of the role of the liver as an iron sensor and provides a framework for further modelling, including simulations to identify valuable drug targets and design of experiments to improve further our knowledge of this system.

Compartments: LiverCell (size 1) GO:0036333; intercell (size 1) GO:0005615

Species
- Hamp [LiverCell]: symbol species_7; initial 5e-09; UniProt P81172 HAMP
- Fe-FT [LiverCell]: symbol species_24; initial 0; UniProt P02792 FTL; KEGG C00023; CHEBI:18248
- FT [LiverCell]: symbol species_25; initial 1.66e-10; UniProt P02792 FTL
- FT1 [LiverCell]: symbol species_26; initial 0; KEGG C00023; CHEBI:18248
- HO-1 [LiverCell]: symbol species_1; initial 3.56e-11; UniProt P09601 HMOX1
- Heme [LiverCell]: symbol species_5; initial 1e-09; KEGG C00032; CHEBI:17627
- LIP [LiverCell]: symbol species_2; initial 1.3e-06; KEGG C00023; CHEBI:18248
- Fpn [LiverCell]: symbol species_4; initial 1e-09; UniProt Q9NP59 SLC40A1
- IRP [LiverCell]: symbol species_6; initial 1.16e-06; UniProt P21399 ACO1
- Tf-Fe_intercell [intercell]: symbol species_43; initial 5e-06; fixed; UniProt P02787 TF; KEGG C00023; CHEBI:18248
- TfR [intercell]: symbol species_3; initial 4e-07; UniProt P02786 TFRC
- Tf-Fe-TfR1 [intercell]: symbol species_12; initial 0; UniProt P02787 TF; UniProt Q9UP52 TFR2; KEGG C00023; CHEBI:18248
- HFE [intercell]: symbol species_8; initial 2e-07; UniProt Q30201 HFE
- HFE-TfR [intercell]: symbol species_9; initial 0; UniProt P02786 TFRC; UniProt Q30201 HFE
- Tf-Fe-TfR2 [intercell]: symbol species_15; initial 0; UniProt P02787 TF; UniProt Q9UP52 TFR2; KEGG C00023; CHEBI:18248
- 2(Tf-Fe)-TfR1 [intercell]: symbol species_16; initial 0; UniProt P02787 TF; UniProt P02786 TFRC; KEGG C00023; CHEBI:18248
- 2HFE-TfR [intercell]: symbol species_17; initial 0; UniProt P02786 TFRC; UniProt Q30201 HFE
- 2HFE-TfR2 [intercell]: symbol species_18; initial 0; UniProt Q30201 HFE; UniProt Q9UP52 TFR2
- 2(Tf-Fe)-TfR2 [intercell]: symbol species_19; initial 0; UniProt Q9UP52 TFR2; UniProt P02787 TF; KEGG C00023; CHEBI:18248
- TfR2 [intercell]: symbol species_10; initial 3e-06; UniProt Q9UP52 TFR2
- Heme_intercell [intercell]: symbol species_11; initial 1e-07; fixed; KEGG C00032; CHEBI:17627

Reactions
1. Fpn Export: 2 LIP [LiverCell] => Tf-Fe_intercell [intercell]
   modifiers: Fpn [LiverCell] (raises the rate), LIP [LiverCell]
   rate = function_1(a, species_4, n, K, species_2)
   with a = 2, n = 1, K = 3e-06
2. TfR1 expression: (nothing) => TfR [intercell]
   modifiers: IRP [LiverCell] (raises the rate)
   rate = compartment_3 * function_2(a, n, K, species_6)
   with a = 6e-12, n = 1, K = 1e-06
3. TfR1 degradation: TfR [intercell] => (nothing)
   modifiers: TfR [intercell]
   rate = compartment_3 * k1 * species_3
   with k1 = 8.37e-06
4. Ferroportin Expression: (nothing) => Fpn [LiverCell]
   modifiers: IRP [LiverCell] (lowers the rate)
   rate = compartment_1 * function_3(a, species_6, n, K)
   with a = 1e-09, n = 1, K = 5e-06
5. IRP expresion: (nothing) => IRP [LiverCell]
   modifiers: LIP [LiverCell] (lowers the rate)
   rate = compartment_1 * function_3(a, species_2, n, K)
   with a = 4e-11, n = 1, K = 1e-06
6. IRP degradation: IRP [LiverCell] => (nothing)
   modifiers: IRP [LiverCell]
   rate = compartment_1 * k1 * species_6
   with k1 = 1.597e-05
7. Fpn degradation: Fpn [LiverCell] => (nothing)
   modifiers: Hamp [LiverCell] (raises the rate), Fpn [LiverCell]
   rate = compartment_1 * function_7(a, species_7, n, K, species_4)
   with a = 0.0002315, n = 5, K = 5e-09
8. HFE degradation: HFE [intercell] => (nothing)
   modifiers: HFE [intercell]
   rate = compartment_3 * k1 * species_8
   with k1 = 6.418e-05
9. HFE expression: (nothing) => HFE [intercell]
   rate = compartment_3 * function_5(v)
   with v = 2.3469e-11
10. TfR2 expression: (nothing) => TfR2 [intercell]
   rate = compartment_3 * function_5(v)
   with v = 3e-11
11. TfR2 degradation: TfR2 [intercell] => (nothing)
   modifiers: Tf-Fe_intercell [intercell] (lowers the rate), TfR2 [intercell]
   rate = compartment_3 * function_4(a, species_43, n, K, species_10)
   with a = 3.2e-05, n = 1, K = 2.5e-06
12. Hepcidin expression: (nothing) => Hamp [LiverCell]
   modifiers: 2HFE-TfR2 [intercell] (raises the rate), 2(Tf-Fe)-TfR2 [intercell] (raises the rate)
   rate = compartment_1 * function_11(basal, a, species_18, n, K, a1, species_19, K1)
   with basal = 0, a = 5e-12, n = 5, K = 1.35e-07, a1 = 5e-12, K1 = 6e-07
13. Hepcidin degradation: Hamp [LiverCell] => (nothing)
   modifiers: Hamp [LiverCell]
   rate = compartment_1 * k1 * species_7
   with k1 = 0.00056
14. HFE TfR1 binding: HFE [intercell] + TfR [intercell] => HFE-TfR [intercell]
   modifiers: HFE [intercell], TfR [intercell]
   rate = compartment_3 * k1 * species_8 * species_3
   with k1 = 1.102e+06
15. HFE TfR1 release: HFE-TfR [intercell] => HFE [intercell] + TfR [intercell]
   modifiers: HFE-TfR [intercell]
   rate = compartment_3 * k1 * species_9
   with k1 = 0.08
16. TfR1 binding: Tf-Fe_intercell [intercell] + TfR [intercell] => Tf-Fe-TfR1 [intercell]
   modifiers: Tf-Fe_intercell [intercell], TfR [intercell]
   rate = compartment_3 * k1 * species_43 * species_3
   with k1 = 837400
17. TfR1 release: Tf-Fe-TfR1 [intercell] => Tf-Fe_intercell [intercell] + TfR [intercell]
   modifiers: Tf-Fe-TfR1 [intercell]
   rate = compartment_3 * k1 * species_12
   with k1 = 0.0009142
18. HFE TfR2 binding: 2 HFE [intercell] + TfR2 [intercell] => 2HFE-TfR2 [intercell]
   modifiers: HFE [intercell], TfR2 [intercell]
   rate = compartment_3 * k1 * species_8^2 * species_10
   with k1 = 3.9438e+11
19. HFE TfR2 release: 2HFE-TfR2 [intercell] => 2 HFE [intercell] + TfR2 [intercell]
   modifiers: 2HFE-TfR2 [intercell]
   rate = compartment_3 * k1 * species_18
   with k1 = 0.0018
20. TfR2 binding: Tf-Fe_intercell [intercell] + TfR2 [intercell] => Tf-Fe-TfR2 [intercell]
   modifiers: Tf-Fe_intercell [intercell], TfR2 [intercell]
   rate = compartment_3 * k1 * species_43 * species_10
   with k1 = 222390
21. TfR2 release: Tf-Fe-TfR2 [intercell] => Tf-Fe_intercell [intercell] + TfR2 [intercell]
   modifiers: Tf-Fe-TfR2 [intercell]
   rate = compartment_3 * k1 * species_15
   with k1 = 0.0061
22. TfR1 binding 2: Tf-Fe-TfR1 [intercell] + Tf-Fe_intercell [intercell] => 2(Tf-Fe)-TfR1 [intercell]
   modifiers: Tf-Fe-TfR1 [intercell], Tf-Fe_intercell [intercell]
   rate = compartment_3 * k1 * species_12 * species_43
   with k1 = 121400
23. TfR1 release 2: 2(Tf-Fe)-TfR1 [intercell] => Tf-Fe-TfR1 [intercell] + Tf-Fe_intercell [intercell]
   modifiers: 2(Tf-Fe)-TfR1 [intercell]
   rate = compartment_3 * k1 * species_16
   with k1 = 0.003535
24. HFE TfR1 binding 2: HFE-TfR [intercell] + HFE [intercell] => 2HFE-TfR [intercell]
   modifiers: HFE-TfR [intercell], HFE [intercell]
   rate = compartment_3 * k1 * species_9 * species_8
   with k1 = 1.102e+06
25. HFE TfR1 release 2: 2HFE-TfR [intercell] => HFE-TfR [intercell] + HFE [intercell]
   modifiers: 2HFE-TfR [intercell]
   rate = compartment_3 * k1 * species_17
   with k1 = 0.08
26. TfR2 binding 2: Tf-Fe-TfR2 [intercell] + Tf-Fe_intercell [intercell] => 2(Tf-Fe)-TfR2 [intercell]
   modifiers: Tf-Fe-TfR2 [intercell], Tf-Fe_intercell [intercell]
   rate = compartment_3 * k1 * species_15 * species_43
   with k1 = 69600
27. TfR2 release 2: 2(Tf-Fe)-TfR2 [intercell] => Tf-Fe-TfR2 [intercell] + Tf-Fe_intercell [intercell]
   modifiers: 2(Tf-Fe)-TfR2 [intercell]
   rate = compartment_3 * k1 * species_19
   with k1 = 0.024
28. TfR1 iron internalisation: 2(Tf-Fe)-TfR1 [intercell] => 4 LIP [LiverCell] + TfR [intercell]
   modifiers: 2(Tf-Fe)-TfR1 [intercell]
   rate = k1 * species_16
   with k1 = 0.8333
29. TfR2 iron internalisation: 2(Tf-Fe)-TfR2 [intercell] => 4 LIP [LiverCell] + TfR2 [intercell]
   modifiers: 2(Tf-Fe)-TfR2 [intercell]
   rate = k1 * species_19
   with k1 = 0.8333
30. outFlow: LIP [LiverCell] => (nothing)
   modifiers: LIP [LiverCell]
   rate = compartment_1 * k1 * species_2
   with k1 = 0.0004
31. Ferritin Iron binding: LIP [LiverCell] + FT [LiverCell] => Fe-FT [LiverCell]
   modifiers: LIP [LiverCell], FT [LiverCell]
   rate = compartment_1 * k1 * species_2 * species_25
   with k1 = 4.71e+10
32. Ferritin Iron release: Fe-FT [LiverCell] => LIP [LiverCell] + FT [LiverCell]
   modifiers: Fe-FT [LiverCell]
   rate = compartment_1 * k1 * species_24
   with k1 = 22922
33. Ferritin Iron internalisation: Fe-FT [LiverCell] => FT1 [LiverCell] + FT [LiverCell]
   modifiers: Fe-FT [LiverCell]
   rate = compartment_1 * k1 * species_24
   with k1 = 108000
34. Ferritin internalised iron release: FT1 [LiverCell] => LIP [LiverCell]
   modifiers: FT1 [LiverCell], FT [LiverCell] (lowers the rate)
   rate = compartment_1 * function_8(species_26, kloss, species_26, species_25)
   with kloss = 13.112
35. ferritin expression: (nothing) => FT [LiverCell]
   modifiers: IRP [LiverCell] (lowers the rate)
   rate = compartment_1 * function_3(a, species_6, n, K)
   with a = 2.312e-13, n = 1, K = 1e-06
36. Ferritin Degredation Full: FT [LiverCell] => (nothing)
   modifiers: FT [LiverCell]
   rate = compartment_1 * k1 * species_25
   with k1 = 1.203e-05
37. Ferritin Degredation Full Iron Release: FT1 [LiverCell] => LIP [LiverCell]
   modifiers: FT1 [LiverCell], FT [LiverCell]
   rate = compartment_1 * function_12(K, species_26, species_25, species_25)
   with K = 1.203e-05
38. HFETfR degradation: 2HFE-TfR [intercell] => (nothing)
   modifiers: 2HFE-TfR [intercell]
   rate = compartment_3 * k1 * species_17
   with k1 = 8.37e-07
39. HFETfR2 degradation: 2HFE-TfR2 [intercell] => (nothing)
   modifiers: 2HFE-TfR2 [intercell]
   rate = compartment_3 * k1 * species_18
   with k1 = 8.37e-05
40. Heme uptake: Heme_intercell [intercell] => Heme [LiverCell]
   modifiers: Heme_intercell [intercell]
   rate = function_10(species_11, Km, V)
   with Km = 0.000125, V = 1.034e-05
41. Heme export: Heme [LiverCell] => Heme_intercell [intercell]
   modifiers: Heme [LiverCell]
   rate = function_10(species_5, Km, V)
   with Km = 1.78e-05, V = 2.18e-05
42. HO1 exp: (nothing) => HO-1 [LiverCell]
   modifiers: Heme [LiverCell] (raises the rate)
   rate = compartment_1 * function_9(a, species_5, K)
   with a = 2.1432e-15, K = 1e-09
43. HO1 Deg: HO-1 [LiverCell] => (nothing)
   modifiers: HO-1 [LiverCell]
   rate = compartment_1 * k1 * species_1
   with k1 = 3.209e-05
44. Heme oxygenation: Heme [LiverCell] => LIP [LiverCell]
   modifiers: HO-1 [LiverCell] (raises the rate), Heme [LiverCell]
   rate = compartment_1 * function_6(species_1, C, species_5, K)
   with C = 17777.7, K = 2e-06

Rules and equations
- parameter_1 = {1e-07 if (-5e-13) * (time - 40000)^2 + 0.0001 < 1e-07; otherwise (-5e-13) * (time - 40000)^2 + 0.0001}

Functions
- function_5(v) = v
- function_10(substrate, Km, V) = V * substrate / (Km + substrate)
- function_3(a, M, n, K) = a * (1 - M^n / (K^n + M^n))
- function_2(a, n, K, M) = a * M^n / (K^n + M^n)
- function_7(a, M, n, K, L) = a * M^n / (K^n + M^n) * L
- function_4(a, M, n, K, L) = a * (1 - M^n / (K^n + M^n)) * L
- function_9(a, M, K) = a * M / (K + M)
- function_8(S, kloss, FT1, FT) = S * kloss * (1 + 0.048 * FT1 / FT / (1 + FT1 / FT))
- function_12(K, FT1, FT, S) = K * FT1 / FT * S
- function_1(a, M, n, K, S) = a * M^n / (K^n + M^n) * S
- function_6(E, C, S, K) = E * C * S / (K + S)
- function_11(basal, a, M, n, K, a1, M1, K1) = basal + a * M^n / (K^n + M^n) + a1 * M1 / (K1 + M1)